Organism: Homo sapiens
Source: miRTarBase
Content: experimentally tested microRNA to target interactions; genes are those of the organism named

Repressed targets with strong evidence (3):
- CCNB1 (cyclin B1): Luciferase reporter assay, Immunofluorescence analysis, qRT-PCR (site AUAUUACUGUUGCAUUUACUUUU, AUAUUACUGUUGCAUUCAGUUAU); PMID 24832599
- HMGB1 (high mobility group box 1): Luciferase reporter assay, qRT-PCR, Western blotting (site UGGAAAUUUAAAGCAGGUUCUUG); Luciferase reporter assay, qRT-PCR, Western blotting; PMID 31417317, 33750228
- SP1 (Sp1 transcription factor): Luciferase reporter assay, qRT-PCR, Western blotting (site AUAUACUUUUUGAGGGGUUCUUC); PMID 31452716

Weak evidence from CLASH, PMID 23622248 (5):
- CLCN3 (Cl-/H+ antiporter 3)
- COX7A2 (cytochrome c oxidase subunit 7A2)
- FAT2 (FAT atypical cadherin 2)
- PATJ (PATJ crumbs cell polarity complex component)
- SNRNP200 (small nuclear ribonucleoprotein U5 subunit 200)

Weak evidence from HITS-CLIP, PMID 19536157 (5):
AFF1, FBXL17, HHLA2, LRP10, TMEM81

Weak evidence from HITS-CLIP, PMID 23313552 (2):
MYO16, SLC16A9

Weak evidence from HITS-CLIP, PMID 23824327 (12):
PRRC2B SALL1 DERL2 BICC1 PBX2P1 ZWINT CUL4B SLCO5A1 CD300LD-AS1 GRIK4 RPP40 CPSF6

Weak evidence from PAR-CLIP, HITS-CLIP, PMID 21572407 (1):
- HOXC4 (homeobox C4)

Weak evidence from PAR-CLIP, PMID 20371350 (2):
BTG3, TFIP11

Weak evidence from PAR-CLIP, PMID 21572407 (4):
- MMS22L (MMS22 like, DNA repair protein)
- SUN2 (Sad1 and UNC84 domain containing 2)
- TNRC6B (trinucleotide repeat containing adaptor 6B)
- PPP2CB (protein phosphatase 2 catalytic subunit beta)

Weak evidence from PAR-CLIP, PMID 22012620 (7):
- CXCL11 (C-X-C motif chemokine ligand 11)
- FGF5 (fibroblast growth factor 5)
- INTU (inturned planar cell polarity protein)
- MAP3K9 (mitogen-activated protein kinase kinase kinase 9)
- PGK1 (phosphoglycerate kinase 1)
- TANGO2 (transport and golgi organization 2 homolog)
- TXNIP (thioredoxin interacting protein)

Weak evidence from PAR-CLIP, PMID 22100165 (1):
CRPPA

Weak evidence from PAR-CLIP, PMID 22291592 (2):
- GCM2 (GCM transcription factor 2)
- GPR26 (G protein-coupled receptor 26)

Weak evidence from PAR-CLIP, PMID 23446348 (2):
CCDC149, MAP3K2

Weak evidence from PAR-CLIP, PMID 23592263 (8):
ABL1 DYRK2 MLLT10 MORF4L2 NRAS NUFIP2 VAMP1 YWHAE

Weak evidence from PAR-CLIP, PMID 26701625 (4):
- BZW1 (basic leucine zipper and W2 domains 1)
- COX6C (cytochrome c oxidase subunit 6C)
- KIAA0513 (KIAA0513)
- GNAQ (G protein subunit alpha q)

Weak evidence from PAR-CLIP, PMID 27292025 (3):
LDLR, RCAN1, SPATA2

Weak evidence from Sequencing, PAR-CLIP, PMID 20371350 (1):
TET3

Weak evidence from Sequencing, PMID 20371350 (17):
- AKAP11 (A-kinase anchoring protein 11)
- AREL1 (apoptosis resistant E3 ubiquitin protein ligase 1)
- CD46 (CD46 molecule)
- FRS2 (fibroblast growth factor receptor substrate 2)
- KCTD20 (potassium channel tetramerization domain containing 20)
- NBEA (neurobeachin)
- PRC1 (protein regulator of cytokinesis 1)
- RER1 (retention in endoplasmic reticulum sorting receptor 1)
- SATB1 (SATB homeobox 1)
- SLC25A44 (solute carrier family 25 member 44)
- SPRTN (SprT-like N-terminal domain)
- TLE4 (TLE family member 4, transcriptional corepressor)
- TMEM167A (transmembrane protein 167A)
- TST (thiosulfate sulfurtransferase)
- ZBTB18 (zinc finger and BTB domain containing 18)
- ZBTB21 (zinc finger and BTB domain containing 21)
- ZBTB39 (zinc finger and BTB domain containing 39)

microRNA: hsa-miR-548b-3p
